MAPK14 (mitogen-activated protein kinase 14)
Homo sapiens, iPTMnet

Substrates (phosphorylation sites) (100):
- ADAM17 (ADAM metallopeptidase domain 17): T735 (neXtProt); T735 (UniProt); PMID 20188673, 12058067
- ATF2 (activating transcription factor 2): S90 (HPRD); T69 (HPRD); T71 (HPRD); T69 (neXtProt); T71 (neXtProt); S90 (SIGNOR); T69 (SIGNOR); T71 (SIGNOR); T69 (UniProt); T71 (UniProt); PMID 10085140, 11259586, 19413330, 12110590, 18669648, 18767875, 19651622, 20068231, 7535770
- BAZ1B (bromodomain adjacent to zinc finger domain 1B): S158 (SIGNOR); PMID 19776015
- BCL2 (BCL2 apoptosis regulator): S87 (SIGNOR); T56 (SIGNOR); PMID 19336399, 16714293
- BCL2L11 (BCL2 like 11): S69 (neXtProt); PMID 16818494
- BTG2 (BTG anti-proliferation factor 2): S149 (neXtProt); S149 (UniProt); PMID 15788397
- CACNG2 (calcium voltage-gated channel auxiliary subunit gamma 2): T321 (neXtProt); PMID 19968761
- CASP3 (caspase 3): S150 (SIGNOR); PMID 14970175
- CASP8 (caspase 8): S347 (SIGNOR); PMID 14970175
- CCND2 (cyclin D2): T280 (neXtProt); PMID 17486076
- CDC25B (cell division cycle 25B): S323 (neXtProt); S375 (neXtProt); S323 (UniProt); S375 (UniProt); PMID 11333986
- CDC25C (cell division cycle 25C): S216 (HPRD); S216 (neXtProt); S216 (UniProt); PMID 10557092, 11333986, 11551930, 20068231, 9278512, 9543386
- CDKN1A (cyclin dependent kinase inhibitor 1A): S130 (neXtProt); T57 (neXtProt); S130 (SIGNOR); PMID 12058028
- CDKN1C (cyclin dependent kinase inhibitor 1C): S146 (neXtProt); PMID 22569127
- CDX2 (caudal type homeobox 2): S283 (neXtProt); S283 (SIGNOR); S287 (SIGNOR); S291 (SIGNOR); S295 (SIGNOR); PMID 16027724
- CORO1B (coronin 1B): S2 (RLIMS-P); PMID 27592029
- DDIT3 (DNA damage inducible transcript 3): S79 (HPRD); S82 (HPRD); S79 (SIGNOR); PMID 8650547
- DLX5 (distal-less homeobox 5): S217 (neXtProt); S34 (neXtProt); PMID 18056716
- EEA1 (early endosome antigen 1): T1392 (HPRD); T1392 (neXtProt); PMID 16138080
- EEF2K (eukaryotic elongation factor 2 kinase): S396 (HPRD); S396 (neXtProt); PMID 12171600
- EGFR (epidermal growth factor receptor): T693 (neXtProt); PMID 16785992
- EIF2AK2 (eukaryotic translation initiation factor 2 alpha kinase 2): T451 (neXtProt); PMID 17404396
- EIF2S1 (eukaryotic translation initiation factor 2 subunit alpha): S52 (neXtProt); PMID 17404396
- EIF4EBP1 (eukaryotic translation initiation factor 4E binding protein 1): S65 (HPRD); T37 (HPRD); T46 (HPRD); S65 (neXtProt); T37 (neXtProt); T46 (neXtProt); T70 (neXtProt); S65 (SIGNOR); T37 (SIGNOR); T46 (SIGNOR); PMID 11777913, 17287340, 18669648, 18767875, 19651622, 19664995, 20068231, 19413330
- ELAVL1 (ELAV like RNA binding protein 1): T118 (neXtProt); T118 (SIGNOR); PMID 19528229
- ELK1 (ETS transcription factor ELK1): S383 (HPRD); S389 (HPRD); S383 (SIGNOR); S389 (SIGNOR); PMID 8548291, 9130707, 11145955, 20727996
- ELK3 (ETS transcription factor ELK3): S363 (HPRD); S357 (SIGNOR); S363 (SIGNOR); PMID 11042694, 9130707
- ELK4 (ETS transcription factor ELK4): S381 (neXtProt); S387 (neXtProt); PMID 9130707
- EPS15 (epidermal growth factor receptor pathway substrate 15): S796 (SIGNOR); PMID 24269888
- ESR1 (estrogen receptor 1): T311 (HPRD); S118 (neXtProt); T311 (neXtProt); S118 (SIGNOR); T311 (SIGNOR); PMID 12138194, 15879307
- ETV6 (ETS variant transcription factor 6): S257 (UniProt); PMID 12435397
- EWSR1 (EWS RNA binding protein 1): T79 (SIGNOR); PMID 19076070
- F3 (coagulation factor III, tissue factor): S290 (SIGNOR); PMID 23195225
- FGFR1 (fibroblast growth factor receptor 1): S777 (neXtProt); S777 (SIGNOR); PMID 18411303, 20626350
- FOXO1 (forkhead box O1): S416 (neXtProt); S432 (neXtProt); S470 (neXtProt); T478 (neXtProt); T560 (neXtProt); PMID 17113751
- FOXO3 (forkhead box O3): S12 (neXtProt); S294 (neXtProt); S344 (neXtProt); S425 (neXtProt); S7 (neXtProt); S7 (SIGNOR); PMID 22128155
- FPR1 (formyl peptide receptor 1): S342 (neXtProt); PMID 22447027
- GSK3B (glycogen synthase kinase 3 beta): S389 (SIGNOR); PMID 17726008, 18451303
- H3C1 (H3 clustered histone 1): S29 (neXtProt); S11 (SIGNOR); PMID 11278789, 20626350
- HBP1 (HMG-box transcription factor 1): S402 (neXtProt); S402 (SIGNOR); PMID 14612426
- HNF4A (hepatocyte nuclear factor 4 alpha): S167 (HPRD); PMID 16351573; S167 (HPRD); S145 (HPRD); S167 (neXtProt); PMID 16351573
- JDP2 (Jun dimerization protein 2): T148 (HPRD); T148 (neXtProt); PMID 11602244, 12225289
- JUNB (JunB proto-oncogene, AP-1 transcription factor subunit): T102 (HPRD); T104 (HPRD); S79 (SIGNOR); PMID 18669648, 20068231, 8917518, 9889198, 15308641
- KCNB1 (potassium voltage-gated channel subfamily B member 1): S805 (neXtProt); PMID 17360683
- KHSRP (KH-type splicing regulatory protein): T692 (neXtProt); PMID 16364914
- KRT8 (keratin 8): S74 (HPRD); S74 (neXtProt); S74 (SIGNOR); PMID 11781324, 11788583, 18691976, 19007248, 9211903
- LIMK1 (LIM domain kinase 1): S310 (neXtProt); PMID 16456544
- MAFA (MAF bZIP transcription factor A): S14 (HPRD); PMID 11416124
- MAPK14 (mitogen-activated protein kinase 14): T180 (neXtProt); Y182 (neXtProt); T180 (UniProt); Y182 (UniProt); PMID 15735648, 18669648
- MAPKAPK2 (MAPK activated protein kinase 2): S272 (HPRD); T206 (HPRD); T222 (HPRD); T25 (HPRD); T317 (HPRD); T334 (HPRD); S272 (neXtProt); T222 (neXtProt); T334 (neXtProt); S272 (SIGNOR); T222 (SIGNOR); T25 (SIGNOR); T334 (SIGNOR); S272 (UniProt); T222 (UniProt); T334 (UniProt); PMID 8846784, 7592979, 18669648, 14499342, 23186163
- MAPKAPK5 (MAPK activated protein kinase 5): T182 (HPRD); T182 (neXtProt); T182 (SIGNOR); T182 (UniProt); PMID 18669648, 9628874, 19690332
- MAPT (microtubule associated protein tau): S202 (neXtProt); S235 (neXtProt); S404 (neXtProt); S422 (neXtProt); T153 (neXtProt); T205 (neXtProt); T50 (neXtProt); T69 (neXtProt); PMID 15632108
- MAX (MYC associated transcriptional regulator X): S144 (HPRD); S49 (HPRD); S135 (HPRD); S40 (HPRD); PMID 11535131, 18452278, 19651622, 7479834
- MEF2A (myocyte enhancer factor 2A): S445 (HPRD); T304 (HPRD); T311 (HPRD); S355 (neXtProt); S453 (neXtProt); S479 (neXtProt); T312 (neXtProt); T319 (neXtProt); S408 (SIGNOR); S453 (SIGNOR); T312 (SIGNOR); T319 (SIGNOR); S255 (UniProt); T312 (UniProt); T319 (UniProt); PMID 9858528, 10849446, 12586839, 10330143
- MEF2C (myocyte enhancer factor 2C): S387 (HPRD); T293 (HPRD); T300 (HPRD); S387 (neXtProt); T293 (neXtProt); T300 (neXtProt); S387 (SIGNOR); T293 (SIGNOR); T300 (SIGNOR); T293 (UniProt); T300 (UniProt); PMID 9069290, 10805738, 9858528
- MITF (melanocyte inducing transcription factor): S414 (neXtProt); PMID 11792706
- MKNK1 (MAPK interacting serine/threonine kinase 1): T250 (neXtProt); T255 (neXtProt); T250 (SIGNOR); T255 (SIGNOR); PMID 17590453, 9155017
- MZF1 (myeloid zinc finger 1): S256 (neXtProt); S274 (neXtProt); S294 (neXtProt); PMID 12427756
- NCF1 (neutrophil cytosolic factor 1): S345 (neXtProt); S348 (neXtProt); PMID 15629715
- NCOA2 (nuclear receptor coactivator 2): S736 (neXtProt); PMID 16410316
- NCOA3 (nuclear receptor coactivator 3): S505 (HPRD); S543 (HPRD); S860 (HPRD); S867 (HPRD); S505 (neXtProt); S543 (neXtProt); S860 (neXtProt); S867 (neXtProt); T24 (neXtProt); S505 (SIGNOR); S543 (SIGNOR); S860 (SIGNOR); S867 (SIGNOR); PMID 15383283, 16135815, 16456540, 20068231, 16964243, 18669648, 19413330
- NFATC1 (nuclear factor of activated T cells 1): S172 (neXtProt); S172 (SIGNOR); PMID 10652349
- NFATC4 (nuclear factor of activated T cells 4): S168 (HPRD); S170 (HPRD); S168 (neXtProt); S170 (neXtProt); S168 (UniProt); S170 (UniProt); PMID 11997522
- NLRP1 (NLR family pyrin domain containing 1): S101 (UniProt); S107 (UniProt); S163 (UniProt); S170 (UniProt); S93 (UniProt); S99 (UniProt); T112 (UniProt); PMID 35857590
- NOXA1 (NADPH oxidase activator 1): S239 (neXtProt); S282 (neXtProt); PMID 20110267
- NR3C1 (nuclear receptor subfamily 3 group C member 1): S211 (neXtProt); S211 (SIGNOR); PMID 19841061, 15817653
- PAK6 (p21 (RAC1) activated kinase 6): S165 (SIGNOR); PMID 15550393
- PDX1 (pancreatic and duodenal homeobox 1): S61 (neXtProt); S66 (neXtProt); PMID 12810726
- PIAS2 (protein inhibitor of activated STAT 2): S113 (SIGNOR); S116 (SIGNOR); PMID 16713578
- PIP4K2B (phosphatidylinositol-5-phosphate 4-kinase type 2 beta): S326 (neXtProt); S326 (SIGNOR); PMID 16949365
- PLA2G4A (phospholipase A2 group IVA): S505 (HPRD); S505 (SIGNOR); PMID 10978317, 20068231, 8636128, 8910365
- PPARGC1A (PPARG coactivator 1 alpha): S266 (HPRD); T263 (HPRD); T299 (HPRD); S266 (neXtProt); T263 (neXtProt); T299 (neXtProt); S266 (SIGNOR); T263 (SIGNOR); T299 (SIGNOR); PMID 11741533
- PRKCE (protein kinase C epsilon): S350 (neXtProt); PMID 18604201
- PSMD1 (proteasome 26S subunit, non-ATPase 1): T273 (neXtProt); PMID 21044959
- PTPN7 (protein tyrosine phosphatase non-receptor type 7): S132 (HPRD); T105 (HPRD); S93 (neXtProt); T66 (neXtProt); PMID 10206983, 18088087
- PXN (paxillin): S85 (neXtProt); S85 (SIGNOR); PMID 14970194
- RB1 (RB transcriptional corepressor 1): S567 (neXtProt); S567 (SIGNOR); PMID 20871633
- RBSN (rabenosyn, RAB effector): S215 (HPRD); S215 (neXtProt); S215 (SIGNOR); PMID 16138080, 20068231
- RPS6KA4 (ribosomal protein S6 kinase A4): S196 (HPRD); S343 (HPRD); S347 (HPRD); S360 (HPRD); T568 (HPRD); T562 (HPRD); S196 (SIGNOR); S343 (SIGNOR); S347 (SIGNOR); S360 (SIGNOR); T568 (SIGNOR); PMID 10806207, 18691976, 19651622, 20068231, 16964243
- RPS6KA5 (ribosomal protein S6 kinase A5): S376 (HPRD); T581 (HPRD); S360 (neXtProt); T581 (neXtProt); T700 (neXtProt); S360 (SIGNOR); T581 (SIGNOR); S360 (UniProt); T581 (UniProt); T700 (UniProt); PMID 11994045, 19651622, 20068231, 14578350, 17117922, 15568999
- S100A9 (S100 calcium binding protein A9): T113 (neXtProt); T113 (UniProt); PMID 15905572, 15331440
- SCN10A (sodium voltage-gated channel alpha subunit 10): S552 (neXtProt); PMID 18354022
- SCN8A (sodium voltage-gated channel alpha subunit 8): S553 (neXtProt); PMID 16014723
- SHC1 (SHC adaptor protein 1): S36 (neXtProt); T386 (neXtProt); T56 (neXtProt); PMID 11602589, 16251354
- SIAH2 (siah E3 ubiquitin protein ligase 2): S28 (neXtProt); S28 (UniProt); PMID 17003045, 22878263
- SLC9A1 (solute carrier family 9 member A1): S723 (HPRD); S726 (HPRD); S729 (HPRD); T718 (HPRD); S723 (SIGNOR); S726 (SIGNOR); S729 (SIGNOR); T718 (SIGNOR); PMID 11604491, 18669648, 20068231, 18701649
- SMAD3 (SMAD family member 3): S208 (HPRD); S213 (HPRD); S204 (SIGNOR); S208 (SIGNOR); PMID 14512875, 15520018
- SP7 (Sp7 transcription factor): S76 (neXtProt); S80 (neXtProt); PMID 20682789
- STAT1 (signal transducer and activator of transcription 1): S727 (neXtProt); S727 (SIGNOR); S727 (UniProt); PMID 14963018, 17502367, 11972023
- STAT3 (signal transducer and activator of transcription 3): S727 (SIGNOR); PMID 17502367, 18691976
- STAT4 (signal transducer and activator of transcription 4): S721 (HPRD); S721 (neXtProt); S721 (SIGNOR); PMID 10961885, 17502367
- STMN1 (stathmin 1): S25 (neXtProt); PMID 16110469
- TAB1 (TGF-beta activated kinase 1 (MAP3K7) binding protein 1): S423 (neXtProt); S438 (neXtProt); T431 (neXtProt); S423 (SIGNOR); S438 (SIGNOR); T431 (SIGNOR); S423 (UniProt); S438 (UniProt); T431 (UniProt); PMID 14592977, 19393267
- TAOK2 (TAO kinase 2): S1031 (neXtProt); PMID 17988630
- TCF3 (transcription factor 3): S139 (neXtProt); S139 (SIGNOR); PMID 15719023
- TP53 (tumor protein p53): S392 (HPRD); S15 (neXtProt); S33 (neXtProt); S46 (neXtProt); S15 (SIGNOR); S33 (SIGNOR); S46 (SIGNOR); PMID 10348343, 10747897, 10884347, 19413330, 10781582, 10581258, 11258706, 17535811, 22975381, 15642743
- TWIST1 (twist family bHLH transcription factor 1): S68 (neXtProt); S68 (SIGNOR); PMID 21502402
- USF1 (upstream transcription factor 1): T153 (neXtProt); T153 (SIGNOR); PMID 11532965, 19389701
- XBP1 (X-box binding protein 1): S68 (neXtProt); PMID 21892182
- ZNHIT1 (zinc finger HIT-type containing 1): T103 (HPRD); T103 (neXtProt); T103 (SIGNOR); T103 (UniProt); PMID 17380123
